MNXR185966: mannuronan 5-epimerase

Reaction: ALGINATE = Poly-beta-D-Mannuronate
Mass and charge balanced.
EC numbers: 5.1.3.37 (mannuronan 5-epimerase)

The same reaction in each source database:
- ModelSEED rxn44849: Poly-beta-D-Mannuronate = ALGINATE
